# Tephrowatsin A
KEGG compound C09970

## Properties
Formula: C22H26O4
Exact mass: 354.1831
Mol weight: 354.44

## Classification
Lipids > PK  Polyketides > PK12 Flavonoids > PK1202 Flavans, Flavanols and Leucoanthocyanidins
Phytochemical compounds > Flavonoids > Flavonoids > Flavan 4-ols

## Cross-references
CAS: 97640-79-4
PubChem: 12156
ChEBI: 9443
LIPIDMAPS: LMPK12020160
KNApSAcK: C00001009
NIKKAJI: J2.771.412I
